RHEA:38975: 1-hexadecanoyl-sn-glycero-3-phosphocholine + H2O = 1-hexadecanoyl-sn-glycero-3-phosphate + choline + H(+)

Left side:
- 1-hexadecanoyl-sn-glycero-3-phosphocholine: CHEBI:72998; formula C24H50NO7P, charge 0; SMILES CCCCCCCCCCCCCCCC(=O)OC[C@@H](O)COP(=O)([O-])OCC[N+](C)(C)C
- H2O [water]: CHEBI:15377; formula H2O, charge 0; SMILES O
Right side:
- 1-hexadecanoyl-sn-glycero-3-phosphate [1-palmitoyl-sn-glycerol 3-phosphate(2−)]: CHEBI:57518; formula C19H37O7P, charge -2; SMILES CCCCCCCCCCCCCCCC(=O)OC[C@@H](O)COP(=O)([O-])[O-]
- choline: CHEBI:15354; formula C5H14NO, charge 1; SMILES C[N+](C)(C)CCO
- H(+) [hydron]: CHEBI:15378; formula H, charge 1; SMILES [H+]
Reaction SMILES (left to right): CCCCCCCCCCCCCCCC(=O)OC[C@@H](O)COP(=O)([O-])OCC[N+](C)(C)C.[H]O[H]>>CCCCCCCCCCCCCCCC(=O)OC[C@@H](O)COP(=O)([O-])[O-].C[N+](C)(C)CCO.[H+]
Status: approved, chemically balanced.
Specific form of: a 1-acyl-sn-glycero-3-phosphocholine + H2O = a 1-acyl-sn-glycero-3-phosphate + choline + H(+) (RHEA:38995)

Enzymes curated in Swiss-Prot (9 proteins, 4 organisms):
- Homo sapiens (Human): ENPP2, Autotaxin (Q13822; physiological direction left-to-right; experimental; PMID:12176993, PMID:21240271); GDPD3, Lysophospholipase D GDPD3 (Q7L5L3; by similarity); GDPD1, Lysophospholipase D GDPD1 (Q8N9F7; physiological direction left-to-right; by similarity)
- Mus musculus (Mouse): Gdpd3, Lysophospholipase D GDPD3 (Q99LY2; physiological direction left-to-right; experimental; PMID:25528375, PMID:27637550); Gdpd1, Lysophospholipase D GDPD1 (Q9CRY7; physiological direction left-to-right; experimental; PMID:25528375, PMID:25596343); Enpp2, Autotaxin (Q9R1E6; physiological direction left-to-right; by similarity)
- Rattus norvegicus (Rat): Gdpd1, Lysophospholipase D GDPD1 (Q0VGK4; physiological direction left-to-right; by similarity); Enpp2, Autotaxin (Q64610; physiological direction left-to-right; experimental; PMID:12176993)
- Bos taurus (Bovine): ENPP2, Autotaxin (A1A4K5; physiological direction left-to-right; by similarity)

Literature: PMID:25596343, PMID:27637550, PMID:25528375, PMID:12176993, PMID:21240271
